Glycolysis in Nicotiana tabacum (Common tobacco)

Class: Carbohydrate degradation

Sub-pathway: D-glyceraldehyde 3-phosphate and glycerone phosphate from D-glucose
Step 1 of 4: Hexokinase-1, gene HXK1, UniProt Q9SEK2, EC 2.7.1.1
  a D-hexose + ATP => a D-hexose 6-phosphate + ADP + H(+) [RHEA:22740]
  D-fructose + ATP => D-fructose 6-phosphate + ADP + H(+) [RHEA:16125]
  D-glucose + ATP => D-glucose 6-phosphate + ADP + H(+) [RHEA:17825]
  Location: Plastid, chloroplast outer membrane; Single-pass membrane protein
  Function: Fructose and glucose phosphorylating enzyme.
  Evidence for the pathway: by similarity
Step 1 of 4: Hexokinase-2, chloroplastic, gene HXK2, UniProt Q6Q8A5, EC 2.7.1.1
  a D-hexose + ATP => a D-hexose 6-phosphate + ADP + H(+) [RHEA:22740] PMID:15670855
  D-fructose + ATP => D-fructose 6-phosphate + ADP + H(+) [RHEA:16125] PMID:15670855
  D-glucose + ATP => D-glucose 6-phosphate + ADP + H(+) [RHEA:17825] PMID:15670855
  Location: Plastid, chloroplast stroma
  Evidence for the pathway: curator inference (PMID:15670855)

Sub-pathway: pyruvate from D-glyceraldehyde 3-phosphate
Step 1 of 5: Glyceraldehyde-3-phosphate dehydrogenase, cytosolic, gene GAPC, UniProt P09094, EC 1.2.1.12
  D-glyceraldehyde 3-phosphate + phosphate + NAD(+) = (2R)-3-phospho-glyceroyl phosphate + NADH + H(+) [RHEA:10300]
  Location: Cytoplasm
Step 2 of 5: Phosphoglycerate kinase, cytosolic, UniProt Q42962, EC 2.7.2.3
  (2R)-3-phosphoglycerate + ATP = (2R)-3-phospho-glyceroyl phosphate + ADP [RHEA:14801]
  Cofactors: Mg(2+)
  Location: Cytoplasm
Step 3 of 5: 2,3-bisphosphoglycerate-independent phosphoglycerate mutase, UniProt P35494, EC 5.4.2.12
  (2R)-2-phosphoglycerate = (2R)-3-phosphoglycerate [RHEA:15901]
  Cofactors: Mn(2+)
  Location: Cytoplasm
  Function: Catalyzes the interconversion of 2-phosphoglycerate and 3-phosphoglycerate.
Step 5 of 5: Pyruvate kinase isozyme A, chloroplastic, UniProt Q40545, EC 2.7.1.40
  pyruvate + ATP = phosphoenolpyruvate + ADP + H(+) [RHEA:18157]
  Cofactors: Mg(2+), K(+)
  Location: Plastid, chloroplast
Step 5 of 5: Pyruvate kinase isozyme G, chloroplastic, UniProt Q40546, EC 2.7.1.40
  pyruvate + ATP = phosphoenolpyruvate + ADP + H(+) [RHEA:18157]
  Cofactors: Mg(2+), K(+)
  Location: Plastid, chloroplast
Step 5 of 5: Pyruvate kinase, cytosolic isozyme, UniProt Q42954, EC 2.7.1.40
  pyruvate + ATP = phosphoenolpyruvate + ADP + H(+) [RHEA:18157]
  Cofactors: Mg(2+), K(+)
  Location: Cytoplasm
